One subsystem of OptFlux repository model iLB1027, a genome-scale metabolic model of an organism that the file does not name: 7 reactions and 5 genes.
The model file names no subsystems; reactions are grouped by the subsystem or pathway that their identifiers have in BiGG, VMH, KEGG or MetaCyc, so a group may be only a fragment of its pathway.

reaction | equation | compartment | EC | gene rule | PMID
all-trans-nonaprenyl-diphosphate synthase [geranyl-diphosphate specific] | 7 Isopentenyl diphosphate + Geranyl diphosphate -> All-trans-Nonaprenyl diphosphate + 7 Diphosphate | mitochondrion | - | G_305271 | -
4-hydroxy-3-methylbut-2-en-1-yl-diphosphate:oxidized ferredoxin oxidoreductase | H+ + 2 Ferredoxin (reduced) [2Fe-2S] + 2-C-Methyl-D-erythritol 2,4-cyclodiphosphate -> H2O + 2 Ferredoxin (oxidized) [2Fe-2S] + 1-Hydroxy-2-methyl-2-butenyl 4-diphosphate | chloroplast | - | G_309877 | -
geranyl pyrophosphate synthase, chloroplast | Dimethylallyl diphosphate + Isopentenyl diphosphate -> Geranyl diphosphate + Diphosphate | chloroplast | - | G_303654 | -
all-trans-nonaprenyl-diphosphate synthase [geranyl-diphosphate specific] | 7 Isopentenyl diphosphate + Geranyl diphosphate -> All-trans-Nonaprenyl diphosphate + 7 Diphosphate | chloroplast | - | G_306781 | -
Farnesyl pyrophosphate synthase | Isopentenyl diphosphate + Geranyl diphosphate -> trans,trans-Farnesyl diphosphate + Diphosphate | chloroplast | - | G_303654 | -
geranylgeranyl diphosphate synthase | trans,trans-Farnesyl diphosphate + Isopentenyl diphosphate -> Diphosphate + Geranylgeranyl diphosphate | chloroplast | - | G_303654 | -
2-C-methyl-D-erythritol 4-phosphate cytidylyltransferase | H+ + CTP + 2-C-Methyl-D-erythritol 4-phosphate <-> Diphosphate + 4-(Cytidine 5'-diphospho)-2-C-methyl-D-erythritol | chloroplast | 2.7.7.60 | G_304502 | -

Subsystem: Biosynthesis of steroids: Terpenoid backbone synthesis